Regulated entity: NOVA2
Type: protein
Organism: Homo sapiens
Identifier: Q9UNW9
Protein name: RNA-binding protein Nova-2

Curated causal relations that act on it:
1. CAMK4 (Calcium/calmodulin-dependent protein kinase type IV) up-regulates the quantity of NOVA2 by phosphorylation at Thr27 (VCTKRSNtGEEGEYF), Ser25 (EVVCTKRsNTGEEGE).
  Evidence (PMID 32492405; Homo sapiens, HEK-293 cell): CaMKIV Phosphorylates Nova-2 and Regulates Its Nuclear Localization. CaMKIV Phosphorylates Nova-2 and Regulates Its Nuclear Localization. Conversely, Nova-2 with single or double mutations to alanine (2A and 1A2A) was predominantly nuclear, like the WT (Figures 5H and and5I).5I). In contrast, glutamate mutations at site 3 had no effect on Nova-2 localization (Figures 5H and and5I)5I) or on Nova-2 binding to RNA (Figure S5E). These results showed that active CaMKIV reduces Nova-2 nuclear localization by phosphorylating sites 1 and 2 (S25, T27).
2. CAMK4 (Calcium/calmodulin-dependent protein kinase type IV) acts, with unknown effect, on NOVA2 by phosphorylation at Ser194 (EQVHKAVsAIVQKVQ).
  Evidence (PMID 32492405; Homo sapiens, HEK-293 cell): CaMKIV Phosphorylates Nova-2 and Regulates Its Nuclear Localization. CaMKIV Phosphorylates Nova-2 and Regulates Its Nuclear Localization. Conversely, Nova-2 with single or double mutations to alanine (2A and 1A2A) was predominantly nuclear, like the WT (Figures 5H and and5I).5I). In contrast, glutamate mutations at site 3 had no effect on Nova-2 localization (Figures 5H and and5I)5I) or on Nova-2 binding to RNA (Figure S5E). These results showed that active CaMKIV reduces Nova-2 nuclear localization by phosphorylating sites 1 and 2 (S25, T27).